An enzyme

Reaction
  (R)-2-hydroxy-4-methylpentanoyl-CoA = 4-methylpent-2-enoyl-CoA + H2O

Reactions in KEGG
  (R)-2-Hydroxyisocaproyl-CoA <=> Isocaprenoyl-CoA + H2O (R11076)

Substrates
  (R)-2-hydroxy-4-methylpentanoyl-CoA

Products
  4-methylpent-2-enoyl-CoA; H2O

This enzyme is (R)-2-hydroxyisocaproyl-CoA dehydratase.
EC 4.2.1.157
Class: Lyases > Carbon-oxygen lyases > Hydro-lyases
Systematic name: (R)-2-hydroxy-4-methylpentanoyl-CoA hydro-lyase
Also called: 2-hydroxyisocaproyl-CoA dehydratase; HadBC

Comment
  The enzyme, isolated from the bacterium Peptoclostridium difficile, is involved in the reductive branch of L-leucine fermentation. It catalyses an alpha/beta-dehydration, which depends on the reductive formation of ketyl radicals on the substrate generated by injection of a single electron from the ATP-dependent activator protein HadI.

Orthologs
  (R)-2-hydroxyisocaproyl-CoA dehydratase beta subunit (hadC, K20026)
  (R)-2-hydroxyisocaproyl-CoA dehydratase alpha subunit (hadB, K20025)

History
  EC 4.2.1.157 created 2015

References
  Kim J et al. 2-Hydroxyisocaproyl-CoA dehydratase and its activator from Clostridium difficile. FEBS J 272:550-61 (2005) PMID:15654892
  Knauer SH et al. Structural basis for reductive radical formation and electron recycling in (R)-2-hydroxyisocaproyl-CoA dehydratase. J Am Chem Soc 133:4342-7 (2011) PMID:21366233
